1L-myo-inositol 1-phosphate cytidylyltransferase / CDP-L-myo-inositol myo-inositolphosphotransferase
KEGG ortholog K23992
EC: 2.7.7.74, 2.7.8.34

Reactions catalysed
* CTP + 1D-myo-Inositol 3-phosphate <=> Diphosphate + CDP-1L-myo-inositol (R09669)
* CDP-1L-myo-inositol + 1D-myo-Inositol 3-phosphate <=> CMP + Bis(1L-myo-inositol)-3,1'-phosphate 1-phosphate (R09670)

Pathways
* Inositol phosphate metabolism (map00562)
* Metabolic pathways (map01100)

Functional classification
* Enzymes > 2. Transferases > 2.7  Transferring phosphorus-containing groups > 2.7.7  Nucleotidyltransferases > 2.7.7.74  1L-myo-inositol 1-phosphate cytidylyltransferase
* Enzymes > 2. Transferases > 2.7  Transferring phosphorus-containing groups > 2.7.8  Transferases for other substituted phosphate groups > 2.7.8.34  CDP-L-myo-inositol myo-inositolphosphotransferase

Cross-references
* COG: COG1213 COG0558

References
* Rodrigues MV et al. Bifunctional CTP:inositol-1-phosphate cytidylyltransferase/CDP-inositol:inositol-1-phosphate transferase, the key enzyme for di-myo-inositol-phosphate synthesis in several (hyper)thermophiles. J Bacteriol 189:5405-12 (2007) doi:10.1128/JB.00465-07
